Organism: Homo sapiens
Source: UniProt tissue, tissue

Members (12):
CA12, CLDN10, CYP4F8, EDA, ENAH, FRG1, KLK14, KRT78, LSS, NR3C2, PIP, UCN

Category: Sweat glands